Pathway figure: Possible mechanisms by which RNS modulate the ABA regulation of dormancy
Paper: Nitric Oxide Enables Germination by a Four-Pronged Attack on ABA-Induced Seed Dormancy. Santiago Signorelli, et al. Front Plant Sci. 2018;9:296. PMC5854660, F1
Text mining of the figure suggests these Homo sapiens genes: NR1H2, ERF

Caption: Possible mechanisms by which RNS modulate the ABA regulation of dormancy. In absence of ⋅NO, the transcription factor ABI5 controls the expression of genes relevant to ensure the dormant state. The expression of ABI5 is induced by the Group VII ETHYLENE RESPONSE FACTORS (ERF) and the activity of ABI5 is promoted by SnRK2 kinases. ABA binds to the PYR/PYL/RCAR receptor to complex PP2C and avoids the inactivation of SnRK2. However, seed imbibition produces an increase of ⋅NO levels, resulting in a potential increase of different RNS. In this situation, the ABA control of dormancy can be attenuated by four different pathways: (i) the PYR/PYL/RCAR complex can be S-nitrosylated avoiding the interaction with ABA; (ii) ⋅NO can S-nitrosylates SnRK2 kinases inactivating their kinase activity; (iii) ⋅NO can target ABI5 to the proteasome by S-nitrosylation affecting the expression of genes under its regulation; and (iv) ⋅NO also targets the Group VII ERF to the proteasome, via the N-end rule pathway of proteolysis.
